PCDHA1 (protocadherin alpha 1)
Signalling relations curated in SPIKE. Organism: Homo sapiens.

- Interacts with: CRK [PMID 17474147]